Pathway figure: Biological and clinical implications of metastasis‐associated circular RNAs in oesophageal squamous cell carcinoma
Paper: Biological and clinical implications of metastasis‐associated circular RNAs in oesophageal squamous cell carcinoma. Xin Fang, et al. FEBS Open Bio. 2021 Nov;11(11):2870-2887. PMC8564336, F1
Automatic matches of the figure's words to Homo sapiens gene names (unchecked): WNT3, CTNNB1, MIR599, CDH1, ENAH, GSK3B, NRIP1, CDH2, PTEN
Automatic matches of the figure's words to Mus musculus gene names (unchecked): Wnt3, Ctnnb1, Mir599, Cdh1, Enah, Gsk3b, Nrip1, Cdh2, Pten

Caption: Interconnected regulatory networks of circRNAs and EMT in OSCC. Several circRNAs in OSCC (has_circ_0030018, circNTRK2, has_circ_0006948, has_circ_100367, circVRK1 and circLARP4) play a role on the EMT pathway via the circRNA/miRNA/mRNA axis by expressing different epithelial and mesenchymal protein markers. hsa_circ_0012563 increases the expression of XRCC1, consequently enhancing the abundance of the EMT marker E‐cadherin and increasing N‐cadherin expression. circGSK3β promotes the EMT process via direct interaction with parental protein GSK3β and inhibition of β‐catenin phosphorylation. hsa_circRNA_100876 decreases the protein level of epithelial–phenotype E‐cadherin and reduces mesenchymal–phenotype N‐cadherin, vimentin and the EMT‐associated transcription factor SNAIL. This figure was created with BioRender.com.
